Curated chemical-gene interactions, Comparative Toxicogenomics Database
Organism: Rattus norvegicus

Effects on cell and tissue processes:
- the compound results in increased activation of cysteine-type endopeptidase activity involved in apoptotic process, in Hepatocytes, Cells, Cultured (PMID 29655783)
- the compound results in decreased ATP biosynthetic process, in Hepatocytes, Cells, Cultured (PMID 29655783)

Compound: vandetanib (MeSH C452423)
